neural crest cell fate specification enabled by tfec Drer
Organism: Danio rerio
Type: Gene Ontology causal activity model

Activities:
1. activity of tfec [mutant phenotype: PMID 33439865]
   is causally upstream of or within neural crest cell fate specification [mutant phenotype: PMID 33439865]

Gene products: tfec